Reaction: GDP + Escherichia coli serotype O:55/Salmonella enterica serotype O:50 O antigen repeat unit (Greenside) = beta-D-Gal-(1->3)-beta-D-GlcNAc-(1->3)-alpha-D-Gal-(1->3)-GalNAc-PP-Und + GDP-beta-L-colitose
Not balanced or not checked.
Compounds:
- GDP (MNXM1103285; chebi:58189), C10H12N5O11P2, charge -3, SMILES NC1=NC2=C(N=CN2[C@@H]2O[C@H](COP(=O)([O-])OP(=O)([O-])[O-])[C@@H](O)[C@H]2O)C(=O)N1
- Escherichia coli serotype O:55/Salmonella enterica serotype O:50 O antigen repeat unit (Greenside) (MNXM1106954; metacycM:CPD-18918), C34H58N2O24, charge 0, SMILES CC(=O)N[C@@H]1[C@@H](O[C@H]2O[C@H](CO)[C@H](O)[C@H](O[C@@H]3O[C@H](CO)[C@@H](O)[C@H](O[C@@H]4O[C@H](CO)[C@H](O)[C@H](O)[C@H]4O[C@@H]4O[C@@H](C)[C@@H](O)C[C@@H]4O)[C@H]3NC(C)=O)[C@H]2O)[C@@H](O)[C@@H](CO)O[C@H]1O
- beta-D-Gal-(1->3)-beta-D-GlcNAc-(1->3)-alpha-D-Gal-(1->3)-GalNAc-PP-Und (MNXM1106956; metacycM:CPD-18919), C83H136N2O27P2, charge -2, SMILES CC(=O)N[C@H]1[C@@H](OP(=O)([O-])OP(=O)([O-])OC/C=C(/C)CC/C=C(/C)CC/C=C(/C)CC/C=C(/C)CC/C=C(/C)CC/C=C(/C)CC/C=C(/C)CC/C=C(/C)CC/C=C(\C)CC/C=C(\C)CCC=C(C)C)O[C@H](CO)[C@H](O)[C@@H]1O[C@H]1O[C@H](CO)[C@H](O)[C@H](O[C@@H]2O[C@H](CO)[C@@H](O)[C@H](O[C@@H]3O[C@H](CO)[C@H](O)[C@H](O)[C@H]3O)[C@H]2NC(C)=O)[C@H]1O
- GDP-beta-L-colitose (MNXM18026; chebi:73932), C16H23N5O14P2, charge -2, SMILES C[C@@H]1O[C@H](OP(=O)([O-])OP(=O)([O-])OC[C@H]2O[C@@H](N3C=NC4=C3N=C(N)NC4=O)[C@H](O)[C@@H]2O)[C@@H](O)C[C@@H]1O

The same reaction in each source database:
- ModelSEED: GDP-L-colitose + beta-D-galactosyl-[1->3]-N-acetyl-beta-D-glucosaminyl-[1->3]-alpha-D-galactosyl-[1->3]-N-acetyl-D-galactosamine = GDP + alpha-L-colitosyl-[1->2]-beta-D-galactosyl-[1->3]-N-acetyl-beta-D-glucosaminyl-[1->3]-alpha-D-galactosyl-[1->3]-N-acetyl-D-galactosamine

Names: alpha-1,2-colitosyltransferase
EC numbers: 2.4.1.341 (alpha-1,2-colitosyltransferase)
Source identifiers: ModelSEED rxn41117
MetaNetX MNXR191679
